Curated chemical-gene interactions, Comparative Toxicogenomics Database
Organism: Mus musculus

The compound results in increased expression of mRNA:
- Ahr, Cyp1a1, Rorc (PMID 23639249)
- Fbxo32 (PMID 30849338)
- Hspa5 (PMID 29380555)

The compound results in increased phosphorylation of protein:
- Mapk1, Mapk3 (PMID 30849338)
- Eif2s1 (PMID 29380555)
- Src (PMID 23639249)

The compound results in decreased expression of protein:
- Myh3, Myod1, Myog (PMID 29380555)

The compound results in increased expression of protein:
- Fbxo32 (PMID 29380555)
- Map1lc3b (PMID 30849338)

The compound results in decreased expression of mRNA:
- Myh2, Myog (PMID 29380555)

The compound results in increased activity of protein:
- Ahr (PMID 20000589)

The compound results in increased splicing of mRNA:
- Xbp1 (PMID 29380555)

Interactions in context:
- the compound promotes the reaction [[AHR protein binds to ARNT protein] which binds to CCL20 promoter] (PMID 26259605)
- Acetylcysteine inhibits the reaction [the compound results in increased phosphorylation of EIF2S1 protein] (PMID 29380555)
- Acetylcysteine inhibits the reaction [the compound results in increased expression of FBXO32 protein] (PMID 30849338)
- pyrazolanthrone inhibits the reaction [the compound results in increased expression of FBXO32 protein] (PMID 30849338)
- LEPR affects the abundance of the compound (PMID 20567778)
- Acetylcysteine inhibits the reaction [the compound results in increased expression of MAP1LC3B protein] (PMID 30849338)
- Acetylcysteine inhibits the reaction [the compound results in increased phosphorylation of MAPK1 protein] (PMID 30849338)
- Acetylcysteine inhibits the reaction [the compound results in increased phosphorylation of MAPK3 protein] (PMID 30849338)
- the compound results in increased expression of and results in increased phosphorylation of MAPK8 protein (PMID 30849338)
- Acetylcysteine inhibits the reaction [the compound results in decreased expression of MYH3 protein] (PMID 29380555)
- the compound results in decreased expression of and results in increased phosphorylation of MYL9 protein (PMID 30849338)
- Acetylcysteine inhibits the reaction [the compound results in decreased expression of MYOG protein] (PMID 29380555)
- [AG 1879 results in decreased activity of SRC protein] inhibits the reaction [the compound results in increased phosphorylation of SRC protein] (PMID 23639249)
- [AG 1879 results in decreased activity of SRC protein] inhibits the reaction [the compound results in increased phosphorylation of STAT3 protein] (PMID 23639249)
- the compound results in increased phosphorylation of and results in increased activity of STAT3 protein (PMID 23639249)

Effects on cell and tissue processes:
- the compound results in decreased activation of protein kinase activity, in Myoblasts, Cell Line (PMID 29380555)
- Acetylcysteine inhibits the reaction [the compound results in decreased activation of protein kinase B activity], in Myoblasts, Cell Line (PMID 29380555)
- Acetylcysteine inhibits the reaction [the compound affects cell population proliferation], in Myoblasts, Cell Line (PMID 30849338)
- the compound affects cell population proliferation, in Myoblasts, Cell Line (PMID 30849338)
- [Lansoprazole affects excretion] which results in increased abundance of the compound, in Urine (PMID 36243147)
- [Omeprazole affects excretion] which results in increased abundance of the compound, in Urine (PMID 36243147)
- [Diquat affects indole metabolic process] which results in decreased abundance of the compound, in Kidney (PMID 36851058)
- [Doxorubicin affects indole metabolic process] which results in increased abundance of the compound, in Heart (PMID 36100043)
- [Lansoprazole affects indole metabolic process] which results in increased abundance of the compound, in Plasma (PMID 36243147)
- [Lansoprazole affects indole metabolic process] which results in increased abundance of the compound, in Hepatocytes (PMID 36243147)
- [Omeprazole affects indole metabolic process] which results in increased abundance of the compound, in Plasma (PMID 36243147)
- [Omeprazole affects indole metabolic process] which results in increased abundance of the compound, in Hepatocytes (PMID 36243147)
- [Pantoprazole affects indole metabolic process] which results in increased abundance of the compound, in Plasma (PMID 36243147)
- [Pantoprazole affects indole metabolic process] which results in increased abundance of the compound, in Hepatocytes (PMID 36243147)
- [[Azoxymethane co-treated with Dextran Sulfate] affects metabolic process] which results in decreased abundance of the compound, in Serum (PMID 32537472)
- Quercetin inhibits the reaction [[[Azoxymethane co-treated with Dextran Sulfate] affects metabolic process] which results in decreased abundance of the compound], in Serum (PMID 32537472)
- the compound results in increased negative regulation of myoblast fusion, in Myoblasts, Cell Line (PMID 29380555)
- the compound results in increased negative regulation of myoblast proliferation, in Myoblasts, Cell Line (PMID 29380555)
- the compound affects positive regulation of cell differentiation, in Spleen, Th17 Cells, Cells, Cultured (PMID 23639249)
- the compound affects positive regulation of cell differentiation, in Lymph Nodes, Th17 Cells (PMID 23639249)
- [the compound results in increased expression of RORC mRNA] which affects positive regulation of cell population proliferation, in Spleen, Th17 Cells, Cells, Cultured (PMID 23639249)
- Acetylcysteine inhibits the reaction [the compound results in increased positive regulation of reactive oxygen species biosynthetic process], in Myoblasts, Cell Line (PMID 29380555)
- the compound results in increased positive regulation of reactive oxygen species biosynthetic process, in Myoblasts, Cell Line (PMID 29380555)
- the compound affects positive regulation of tyrosine phosphorylation of STAT protein, in Spleen, Th17 Cells, Cells, Cultured (PMID 23639249)
- the compound results in increased reactive oxygen species biosynthetic process, in Myoblasts, Cell Line (PMID 30849338)
- the compound results in decreased T cell differentiation, in Spleen, Th2 Cells, Cells, Cultured (PMID 24291743)

Compound: Indican (MeSH D007200)
